Regulator: PNMT
Type: protein
Organism: Homo sapiens
Identifier: P11086
Protein name: Phenylethanolamine N-methyltransferase

Targets:
PNMT up-regulates the quantity of adrenaline (small molecule) by chemical modification. PMID 7961964
PNMT down-regulates the quantity of noradrenaline (small molecule) by chemical modification. PMID 7961964